Regulon: PA1261 regulon
Species: Pseudomonas aeruginosa PAO1
Database: Abasy Atlas
Regulator gene: transcriptional regulator

Activated targets (8):
- PA1268, 4-hydroxyproline 2-epimerase: strong evidence
- PA1258, ABC transporter permease: strong evidence
- PA1260, amino acid ABC transporter substrate-binding protein: strong evidence
- PA1257, amino acid ABC transporter permease: strong evidence
- PA1256, amino acid ABC transporter ATP binding protein: strong evidence
- PA1266, oxidoreductase: strong evidence
- PA1267, hypothetical protein: strong evidence
- PA1266.1, oxidoreductase: strong evidence
